YY2
Organism: Homo sapiens
Identifier: O15391
Protein name: Transcription factor YY2

Regulation collected from pathway and interaction resources:
E2F4 (Transcription factor E2F4) regulates transcription of YY2 [HTRIdb; PMID 17531812]

Intercellular roles and location: intracellular